MNXR120660: long-chain-fatty-acyl-CoA reductase

Reaction: a [LuxE]-L-cysteine (MNXM148892) + NADP(+) (MNXM5) + a long-chain fatty aldehyde (MNXM726973) = a [LuxE]-S-(long-chain fatty acyl)-L-cysteine (MNXM164440) + NADPH (MNXM738702)
Not balanced or not checked.
Compounds:
- a [LuxE]-L-cysteine (MNXM148892; metacycM:Acyl-protein-synthetase), C3H5NOS*2, charge 0, SMILES [*]N[C@@H](CS)C([*])=O
- NADP(+) (MNXM5; chebi:58349), C21H25N7O17P3, charge -3, SMILES NC(=O)C1=CC=C[N+]([C@@H]2O[C@H](COP(=O)([O-])OP(=O)([O-])OC[C@H]3O[C@@H](N4C=NC5=C4N=CN=C5N)[C@H](OP(=O)([O-])[O-])[C@@H]3O)[C@@H](O)[C@H]2O)=C1
- a long-chain fatty aldehyde (MNXM726973; metacycM:Long-Chain-Aldehydes), C13H25O*, charge 0, SMILES [*]CCCCCCCCCCCCC=O
- a [LuxE]-S-(long-chain fatty acyl)-L-cysteine (MNXM164440; metacycM:LuxE-long-chain-fatty-acyl-L-cysteine), C16H28NO2S*3, charge 0, SMILES [*]CCCCCCCCCCCCC(=O)SC[C@H](N[*])C([*])=O
- NADPH (MNXM738702; chebi:57783), C21H26N7O17P3, charge -4, SMILES NC(=O)C1=CN([C@@H]2O[C@H](COP(=O)([O-])OP(=O)([O-])OC[C@H]3O[C@@H](N4C=NC5=C4N=CN=C5N)[C@H](OP(=O)([O-])[O-])[C@@H]3O)[C@@H](O)[C@H]2O)C=CC1
EC numbers: 1.2.1.50 (long-chain-fatty-acyl-CoA reductase)

The same reaction in each source database:
- MetaCyc RXN-17107: a long-chain fatty aldehyde + a [LuxE]-L-cysteine + NADP+ <= a [LuxE]-S-(long-chain fatty acyl)-L-cysteine + NADPH + H+
